MNXR196291: cubebol synthase

Reaction: diphosphate + 3 H(+) + cubebol = farnesyl diphosphate + H2O
Mass and charge balanced.
EC numbers: 4.2.3.91 (cubebol synthase)

The same reaction in each source database:
- SABIO-RK 15975: H2O + trans,trans-Farnesyl diphosphate = Diphosphate + Cubebol
